E3 ubiquitin ligase: MARCHF4 (membrane associated ring-CH-type finger 4)
Species: Homo sapiens
Database: UbiBrowser, known E3 ligase substrates
Description: E3 family: RING

Substrates (2):
- CD4 (CD4 molecule): E3 ubiquitin-protein ligase that may mediate ubiquitination of MHC-I and CD4, and promote their subsequent endocytosis and sorting to lysosomes via multivesicular bodies
- HLA-DRB1 (major histocompatibility complex, class II, DR beta 1): PMID 22199232, 14722266
